MNXR171204: alcohol dehydrogenase [NAD(P)+]

Reaction: NADH + (6E)-8-oxogeranial + H(+) = (6E)-8-oxogeraniol + NAD(+)
Mass and charge balanced.
Compounds:
- NADH (MNXM10; chebi:57945), C21H27N7O14P2, charge -2, SMILES NC(=O)C1=CN([C@@H]2O[C@H](COP(=O)([O-])OP(=O)([O-])OC[C@H]3O[C@@H](N4C=NC5=C4N=CN=C5N)[C@H](O)[C@@H]3O)[C@@H](O)[C@H]2O)C=CC1
- (6E)-8-oxogeranial (MNXM1790; chebi:64239), C10H14O2, charge 0, SMILES C/C(C=O)=C\CC/C(C)=C/C=O
- H(+) (MNXM1; mnx:PROTON), H, charge 1, SMILES [H+]
- (6E)-8-oxogeraniol (MNXM733500; chebi:64236), C10H16O2, charge 0, SMILES C/C(C=O)=C\CC/C(C)=C/CO
- NAD(+) (MNXM8; chebi:57540), C21H26N7O14P2, charge -1, SMILES NC(=O)C1=CC=C[N+]([C@@H]2O[C@H](COP(=O)([O-])OP(=O)([O-])OC[C@H]3O[C@@H](N4C=NC5=C4N=CN=C5N)[C@H](O)[C@@H]3O)[C@@H](O)[C@H]2O)=C1
EC numbers: 1.1.1.71 (alcohol dehydrogenase [NAD(P)(+)])

The same reaction in each source database:
- Rhea 58852: (6E)-8-oxogeraniol + NAD(+) = (6E)-8-oxogeranial + NADH + H(+)
- ModelSEED rxn36316 (alcohol dehydrogenase [NAD(P)+]; ALCOHOL-DEHYDROGENASE-NADP+-RXN.c.metaexp.CPD-9976_CPD-9978_NAD_NADH; alcohol dehydrogenase [NAD(P)]; alcohol:NAD(P)+ oxidoreductase; aldehyde reductase (NADPH/NADH); retinal reductase): NAD + (6E)-8-oxogeraniol = NADH + H+ + 8-Oxogeranial
